4-(1H-imidazol-1-yl)retinoic acid
Homo sapiens, Comparative Toxicogenomics Database, MeSH C496751

4-(1H-imidazol-1-yl)retinoic acid results in decreased expression of protein:
- BCL2, CCND1, CDK4, ERBB2, ESR1, NCOA3 (PMID 17145897)

4-(1H-imidazol-1-yl)retinoic acid results in increased expression of protein:
- BAD, BAX, KRT18, KRT8 (PMID 17145897)
- ESR1 (PMID 17387344)

4-(1H-imidazol-1-yl)retinoic acid results in decreased activity of protein:
- CYP19A1 (PMID 17145897)

4-(1H-imidazol-1-yl)retinoic acid results in increased cleavage of protein:
- PARP1 (PMID 17387344)

Interactions in context:
- 4-(1H-imidazol-1-yl)retinoic acid results in increased cleavage of and results in increased activity of CASP9 protein (PMID 17387344)
